cytochrome c oxidase cbb3-type subunit II
KEGG ortholog K00405
Symbol: ccoO

[Pathways]
Oxidative phosphorylation (map00190)
Metabolic pathways (map01100)
Two-component system (map02020)

[Modules]
Cytochrome c oxidase, cbb3-type (M00156)

[Genes in model organisms]
Pseudomonas aeruginosa PAO1: ccoO1, ccoO2

[Cross-references]
COG: COG2993
TC: 3.D.4.3

[References]
Thony-Meyer L et al. The ccoNOQP gene cluster codes for a cb-type cytochrome oxidase that functions in aerobic respiration of Rhodobacter capsulatus. Mol Microbiol 14:705-16 (1994) PMID:7891558
